# L-Glutamic acid
Organism: Homo sapiens

Receptors in cell-cell communication lists:
GRIA1 (Glutamate receptor 1): listed by MEBOCOST, MetaLinksDB; metabolite receptor; metabolite activation; score 966; PMID 7957959, 20579352
GRIA2 (Glutamate receptor 2): listed by MEBOCOST, MetaLinksDB; metabolite receptor; metabolite activation; score 990; PMID 30695556, 19166514, 26047211, 25411160
GRIA3 (Glutamate receptor 3): listed by MEBOCOST, MetaLinksDB; metabolite receptor; metabolite activation; PMID 30029590, 32839935
GRIA4 (Glutamate receptor 4): listed by MEBOCOST, MetaLinksDB; metabolite receptor; metabolite activation; score 991; PMID 30029590, 28646511
GRID1 (Glutamate receptor ionotropic, delta-1): listed by MEBOCOST, MetaLinksDB; metabolite receptor; metabolite activation; score 822; PMID 32109663
GRID2 (Glutamate receptor ionotropic, delta-2): listed by MEBOCOST, MetaLinksDB; metabolite receptor; metabolite activation; score 832; PMID 11568633
GRIK1 (Glutamate receptor ionotropic, kainate 1): listed by MEBOCOST, MetaLinksDB; metabolite receptor; metabolite activation; score 996
GRIK2 (Glutamate receptor ionotropic, kainate 2): listed by MEBOCOST, MetaLinksDB; metabolite receptor; metabolite activation; score 992; PMID 30695556
GRIK3 (Glutamate receptor ionotropic, kainate 3): listed by MEBOCOST, MetaLinksDB; metabolite receptor; metabolite activation; score 964
GRIK4 (Glutamate receptor ionotropic, kainate 4): listed by MEBOCOST, MetaLinksDB; metabolite receptor; metabolite activation; score 834; PMID 30029590
GRIK5 (Glutamate receptor ionotropic, kainate 5): listed by MEBOCOST, MetaLinksDB; metabolite receptor; metabolite activation; score 842
GRIN1 (Glutamate receptor ionotropic, NMDA 1): listed by MEBOCOST, MetaLinksDB; metabolite receptor; metabolite activation; score 984
GRIN2A (Glutamate receptor ionotropic, NMDA 2A): listed by MEBOCOST, MetaLinksDB; metabolite receptor; metabolite activation; score 986
GRIN2B (Glutamate receptor ionotropic, NMDA 2B): listed by MEBOCOST, MetaLinksDB; metabolite receptor; metabolite activation
GRIN2C (Glutamate receptor ionotropic, NMDA 2C): listed by MEBOCOST, MetaLinksDB; metabolite receptor; metabolite activation; score 972
GRIN2D (Glutamate receptor ionotropic, NMDA 2D): listed by MEBOCOST, MetaLinksDB; metabolite receptor; metabolite activation; score 983
GRIN3A (Glutamate receptor ionotropic, NMDA 3A): listed by MEBOCOST, MetaLinksDB; metabolite receptor; metabolite activation; score 920; PMID 30029590
GRIN3B (Glutamate receptor ionotropic, NMDA 3B): listed by MEBOCOST, MetaLinksDB; metabolite receptor; metabolite activation; score 910
GRM1 (Metabotropic glutamate receptor 1): listed by MEBOCOST, MetaLinksDB; metabolite receptor; metabolite activation; metabolite binding; score 991; PMID 7957959, 22892214, 33145952
GRM2 (Metabotropic glutamate receptor 2): listed by MEBOCOST, MetaLinksDB; metabolite receptor; metabolite activation; metabolite binding; score 981; PMID 30695556, 25411160, 29113156
GRM3 (Metabotropic glutamate receptor 3): listed by MEBOCOST, MetaLinksDB; metabolite receptor; metabolite activation; metabolite binding; score 988; PMID 32839935
GRM4 (Metabotropic glutamate receptor 4): listed by MEBOCOST, MetaLinksDB; metabolite receptor; metabolite activation; PMID 28646511
GRM5 (Metabotropic glutamate receptor 5): listed by MEBOCOST, MetaLinksDB; metabolite receptor; metabolite activation; metabolite binding; score 991; PMID 33053940, 30695556
GRM6 (Metabotropic glutamate receptor 6): listed by MEBOCOST, MetaLinksDB; metabolite receptor; metabolite activation; metabolite binding; score 953
GRM7 (Metabotropic glutamate receptor 7): listed by MEBOCOST, MetaLinksDB; metabolite receptor; metabolite activation; metabolite binding; score 966; PMID 22138407
GRM8 (Metabotropic glutamate receptor 8): listed by MEBOCOST, MetaLinksDB; metabolite receptor; metabolite activation; metabolite binding; score 986; PMID 26537360, 24392270
CASR (Extracellular calcium-sensing receptor): listed by MetaLinksDB; metabolite binding; score 943
GPRC6A (G protein-coupled receptor family C group 6 member A): listed by MetaLinksDB; metabolite binding; score 936
SLC1A3 (Excitatory amino acid transporter 1): listed by MetaLinksDB; metabolite inhibition; score 992
SLC1A5 (Neutral amino acid transporter B(0)): listed by MEBOCOST; metabolite transporter; PMID 29208682
TAS1R1 (Taste receptor type 1 member 1): listed by MetaLinksDB; metabolite binding; score 958
TAS1R2 (Taste receptor type 1 member 2): listed by MetaLinksDB; metabolite binding; score 560
TAS1R3 (Taste receptor type 1 member 3): listed by MetaLinksDB; metabolite binding; score 962
TRPV1 (Transient receptor potential cation channel subfamily V member 1): listed by MEBOCOST; metabolite receptor; channel; PMID 23108547, 27157265, 20219639, 21957263, 22394688, 23562495